# ASIC1 (acid sensing ion channel subunit 1)

Organism: Homo sapiens
Source: PhosphoSitePlus regulatory sites

Modified sites with a known effect (4):
- S25 phosphorylation: IQAFASSsTLHGLAH | domain ASC | function: activity, induced; intracellular localization | process: signaling pathway regulation | note: increase the surface expression, pain hypersensitivity/ regulates BDNF-mediated mechanical hyperalgesia PI3K/Akt signaling pathway | PMID 22553040
- S40 phosphorylation: IFSYERLsLKRALWA | domain ASC | function: activity, inhibited | PMID 19091960
- S499 phosphorylation: KRHNPCEsLRGHPAG | function: activity, inhibited | PMID 19091960
- S525 phosphorylation: QKEAKRSsADKGVAL | function: molecular association, regulation | protein binding: PICK1 (disrupted) | PMID 12578970

Protein type: Channel, cation; Membrane protein, integral; Membrane protein, multi-pass; Transporter; Transporter, ion channel
UniProt: P78348
